Thiamine metabolism (KEGG pathway; reactions matched in BKMS-react)

- 1-deoxy-D-xylulose-5-phosphate synthase (EC 2.2.1.7) [Escherichia coli K-12 dxs; Arabidopsis thaliana DXS; Bacillus subtilis subsp. subtilis str. 168 dxs]: pyruvate + D-glyceraldehyde 3-phosphate = 1-deoxy-D-xylulose 5-phosphate + CO2
   note: natural substrates
   ids: KEGG R05636; MetaCyc DXS-RXN; SABIO-RK 5234; BRENDA BR37092,BS260856
- thiamine pyridinylase (EC 2.5.1.2): thiamine + pyridine = 1-[(4-amino-2-methylpyrimidin-5-yl)methyl]pyridinium + 4-methyl-5-(2-hydroxyethyl)thiazole
   note: natural substrates
   ids: KEGG R02863; MetaCyc THIAMIN-PYRIDINYLASE-RXN; BRENDA BR47405
- phosphomethylpyrimidine synthase (EC 4.1.99.17) [Escherichia coli K-12 thiC; Arabidopsis thaliana THIC; Bacillus subtilis subsp. subtilis str. 168 thiC]: 5-amino-1-(5-phospho-D-ribosyl)imidazole + S-adenosyl-L-methionine = 4-amino-2-methyl-5-(phosphooxymethyl)pyrimidine + 5'-deoxyadenosine + L-methionine + formate + CO
   note: natural substrates
   ids: KEGG R03472; MetaCyc PYRIMSYN1-RXN; BRENDA BR49773
- glycine oxidase (EC 1.4.3.19) [Bacillus subtilis subsp. subtilis str. 168 thiO]; no enzyme assigned: glycine + O2 = 2-iminoacetate + H2O2
   note: A flavoenzyme containing non-covalently bound FAD. The enzyme from |FRAME: TAX-1423| is active with |FRAME: GLY|, |FRAME: SARCOSINE|, |FRAME: CPD-10490|, |FRAME: D-ALANINE|, |FRAME: CPD0-1952|, |FRAME: D-PROLINE|, |FRAME: CPD-11619| and |FRAME: CPD-14303|. It differs from |FRAME: D-AMINO-ACID-OXIDASE-RXN "EC 1.4.3.3, D-amino-acid oxidase"|, due to its activity on sarcosine and D-pipecolate.; natural substrates
   ids: KEGG R07463; MetaCyc RXN-12614; BRENDA BR50097
- cysteine desulfurase (EC 2.8.1.7) [Homo sapiens NFS1; Mus musculus Nfs1; Saccharomyces cerevisiae S288C NFS1; Escherichia coli K-12 csdA, iscS, sufS; Arabidopsis thaliana NFS2, NIFS1; Bacillus subtilis subsp. subtilis str. 168 iscS1, iscS2, nifS, sufS]: L-cysteine + [enzyme]-cysteine = L-alanine + [enzyme]-S-sulfanylcysteine
   note: [Enzyme] is the enzyme itself [KO:K04487].; natural substrates
   ids: KEGG R07460; BRENDA BR49765
- thiamine oxidase (EC 1.1.3.23): Thiamine + Oxygen <=> Hydrogen peroxide + Thiamine aldehyde
   note: first step of two-step reaction (see R02132, R00033+R00072)   subsequently R00072 (without release of thiamine aldehyde from enzyme); natural substrates
   ids: KEGG R00033
- thiamine oxidase (EC 1.1.3.23): Thiamine aldehyde + Oxygen + H2O <=> Hydrogen peroxide + Thiamine acetic acid
   note: second step of two-step reaction (see R02132, R00033+R00072)   following after R00033; natural substrates
   ids: KEGG R00072
- sulfur carrier protein ThiS adenylyltransferase (EC 2.7.7.73) [Escherichia coli K-12 thiF; Bacillus subtilis subsp. subtilis str. 168 thiF]; molybdopterin-synthase adenylyltransferase (EC 2.7.7.80) [Homo sapiens MOCS3; Mus musculus Mocs3; Escherichia coli K-12 moeB; Arabidopsis thaliana MOCS3; Bacillus subtilis subsp. subtilis str. 168 moeB]: Sulfur-carrier protein + ATP <=> Adenylyl-[sulfur-carrier protein] + Diphosphate
   note: natural substrates, protein
   ids: KEGG R07459
- molybdopterin synthase sulfurtransferase (EC 2.8.1.11) [Homo sapiens MOCS3; Mus musculus Mocs3; Arabidopsis thaliana MOCS3]; tRNA uracil 4-sulfurtransferase (EC 2.8.1.4) [Escherichia coli K-12 thiI; Bacillus subtilis subsp. subtilis str. 168 thiI]: [Enzyme]-S-sulfanylcysteine + Adenylyl-[sulfur-carrier protein] + Reduced acceptor <=> AMP + Thiocarboxy-[sulfur-carrier protein] + [Enzyme]-cysteine + Acceptor
   note: natural substrates, generic, protein
   ids: KEGG R07461
- hydroxyethylthiazole kinase (EC 2.7.1.50) [Saccharomyces cerevisiae S288C THI6; Escherichia coli K-12 thiM; Arabidopsis thaliana THIM; Bacillus subtilis subsp. subtilis str. 168 thiM]: ATP + 4-methyl-5-(2-hydroxyethyl)thiazole = ADP + 4-methyl-5-(2-phosphooxyethyl)thiazole
   note: natural substrates
   ids: KEGG R04448; MetaCyc THIAZOLSYN3-RXN; BRENDA BR47785
- hydroxymethylpyrimidine kinase (EC 2.7.1.49) [Saccharomyces cerevisiae S288C THI20, THI21; Escherichia coli K-12 thiD; Arabidopsis thaliana TH1; Bacillus subtilis subsp. subtilis str. 168 thiD]; phosphooxymethylpyrimidine kinase (EC 2.7.4.7) [Saccharomyces cerevisiae S288C THI20, THI21; Escherichia coli K-12 thiD; Bacillus subtilis subsp. subtilis str. 168 thiD]: ATP + 4-amino-2-methyl-5-(phosphooxymethyl)pyrimidine = ADP + 4-amino-2-methyl-5-(diphosphooxymethyl)pyrimidine
   note: natural substrates
   ids: KEGG R04509; MetaCyc PYRIMSYN3-RXN; BRENDA BR48075
- thiamine phosphate synthase (EC 2.5.1.3) [Saccharomyces cerevisiae S288C THI6; Escherichia coli K-12 thiE; Arabidopsis thaliana TH1; Bacillus subtilis subsp. subtilis str. 168 thiE]: 4-amino-2-methyl-5-(diphosphooxymethyl)pyrimidine + 4-methyl-5-(2-phosphooxyethyl)thiazole = diphosphate + thiamine phosphate
   note: natural substrates
   ids: KEGG R03223; MetaCyc THI-P-SYN-RXN; SABIO-RK 3049; BRENDA BR51526
- thymidine kinase (EC 2.7.1.21) [Homo sapiens TK1, TK2; Mus musculus Tk1, Tk2; Escherichia coli K-12 tdk; Arabidopsis thaliana TK1A, TK1B; Bacillus subtilis subsp. subtilis str. 168 tdk]; T2-induced deoxynucleotide kinase (EC 2.7.4.12); (deoxy)nucleoside-phosphate kinase (EC 2.7.4.13); thiamine-phosphate kinase (EC 2.7.4.16) [Escherichia coli K-12 thiL; Bacillus subtilis subsp. subtilis str. 168 thiL]; adenylate kinase (EC 2.7.4.3) [Homo sapiens AK1, AK2, AK5, AK6, AK7, AK8; Mus musculus Ak1, Ak2, Ak5, Ak6, Ak7, Ak8; Saccharomyces cerevisiae S288C ADK1, FAP7; Escherichia coli K-12 adk; Arabidopsis thaliana ADK, At5g47840, ADK2, ADK1, At5g35170, At2g39270, AAK6, At3g01820; Bacillus subtilis subsp. subtilis str. 168 adk]; nucleoside-phosphate kinase (EC 2.7.4.4) [Homo sapiens AK1, AK4, AK9; Mus musculus Ak1, Ak4, Ak9]; guanylate kinase (EC 2.7.4.8) [Homo sapiens GUK1; Mus musculus Guk1; Saccharomyces cerevisiae S288C GUK1; Escherichia coli K-12 gmk; Arabidopsis thaliana GK-1, GK-2, GK3; Bacillus subtilis subsp. subtilis str. 168 gmk]; dTMP kinase (EC 2.7.4.9) [Homo sapiens DTYMK; Mus musculus Dtymk; Saccharomyces cerevisiae S288C CDC8; Escherichia coli K-12 tmk; Arabidopsis thaliana ZEU1; Bacillus subtilis subsp. subtilis str. 168 tmk]: ATP + thiamine phosphate = ADP + thiamine diphosphate
   note: natural substrates
   ids: KEGG R00617,R02094; MetaCyc DTMPKI-RXN,THI-P-KIN-RXN; SABIO-RK 1007,14622,91; BRENDA BR47844,BR48076
- alkaline phosphatase (EC 3.1.3.1) [Homo sapiens ALPP, ALPI, ALPG, ALPL; Mus musculus Iap, Alpg, Alpl; Saccharomyces cerevisiae S288C PHO8; Escherichia coli K-12 phoA; Bacillus subtilis subsp. subtilis str. 168 phoB, phoA, phoD]; thiamine phosphate phosphatase (EC 3.1.3.100) [Arabidopsis thaliana At4g29530, TH2]; acid phosphatase (EC 3.1.3.2) [Homo sapiens ACP7, ACP5, ACP1, ACP2, ACP3; Mus musculus Acp7, Acp5, Acp1, Acp2, Acp3; Saccharomyces cerevisiae S288C PHO3, PHO5, PHO11, PHO12, DIA3, LTP1; Escherichia coli K-12 aphA; Arabidopsis thaliana PAP10, PAP11, PAP12, PAP13, PAP15, PAP17, PAP18, PAP19, PAP20, PAP21, PAP22, PAP23]: thiamine phosphate + H2O = thiamine + phosphate
   note: natural substrates
   ids: KEGG R02135; MetaCyc RXNQT-4191; BRENDA BR51620
- thiamine-diphosphate kinase (EC 2.7.4.15): ATP + thiamine diphosphate = ADP + thiamine triphosphate
   note: natural substrates
   ids: KEGG R00616; MetaCyc THIAMIN-DIPHOSPHATE-KINASE-RXN; BRENDA BR48072
-  (EC 3.6.1); nucleoside-triphosphate phosphatase (EC 3.6.1.15) [Homo sapiens SMPDL3A, DDX20, ENTPD4, ENTPD7, NTPCR; Mus musculus Smpdl3a, Ddx20, Entpd4, Entpd7, Ntpcr; Bacillus subtilis subsp. subtilis str. 168 ygaC]; thiamine-triphosphatase (EC 3.6.1.28) [Homo sapiens THTPA; Mus musculus Thtpa]; apyrase (EC 3.6.1.5) [Homo sapiens ENTPD1, ENTPD2, ENTPD3, ENTPD8; Mus musculus Entpd1, Entpd2, Entpd3, Entpd8; Saccharomyces cerevisiae S288C YND1; Arabidopsis thaliana APY1, APY2, APY3, APY4, APY5, APY6, APY7]; 8-oxo-dGTP diphosphatase (EC 3.6.1.55) [Escherichia coli K-12 mutT; Arabidopsis thaliana NUDT1; Bacillus subtilis subsp. subtilis str. 168 mutT, ytkD]; nucleoside diphosphate phosphatase (EC 3.6.1.6) [Homo sapiens CANT1, ENTPD4, ENTPD5, ENTPD6; Mus musculus Cant1, Entpd4, Entpd5, Entpd6; Bacillus subtilis subsp. subtilis str. 168 ygaC]; alkaline phosphatase (EC 3.1.3.1) [Homo sapiens ALPP, ALPI, ALPG, ALPL; Mus musculus Iap, Alpg, Alpl; Saccharomyces cerevisiae S288C PHO8; Escherichia coli K-12 phoA; Bacillus subtilis subsp. subtilis str. 168 phoB, phoA, phoD]; thiamine phosphate phosphatase (EC 3.1.3.100) [Arabidopsis thaliana At4g29530, TH2]; acid phosphatase (EC 3.1.3.2) [Homo sapiens ACP7, ACP5, ACP1, ACP2, ACP3; Mus musculus Acp7, Acp5, Acp1, Acp2, Acp3; Saccharomyces cerevisiae S288C PHO3, PHO5, PHO11, PHO12, DIA3, LTP1; Escherichia coli K-12 aphA; Arabidopsis thaliana PAP10, PAP11, PAP12, PAP13, PAP15, PAP17, PAP18, PAP19, PAP20, PAP21, PAP22, PAP23]: thiamine diphosphate + H2O = thiamine monophosphate + phosphate
   note: natural substrates
   ids: KEGG R00615,R02092; MetaCyc RXN-14213,RXN0-3542; SABIO-RK 495,9603; BRENDA BS141322,BS141393
- thiamine kinase (EC 2.7.1.89) [Escherichia coli K-12 thiK]: ATP + thiamine = ADP + thiamine phosphate
   note: natural substrates
   ids: KEGG R02134; MetaCyc THIKIN-RXN; BRENDA BR47814
- thiamine diphosphokinase (EC 2.7.6.2) [Saccharomyces cerevisiae S288C THI80; Arabidopsis thaliana TPK1, TPK2; Bacillus subtilis subsp. subtilis str. 168 thiN]: ATP + thiamine = AMP + thiamine diphosphate
   note: natural substrates
   ids: KEGG R00619; MetaCyc THIAMIN-PYROPHOSPHOKINASE-RXN; BRENDA BR47855
- aminopyrimidine aminohydrolase (EC 3.5.99.2) [Saccharomyces cerevisiae S288C THI20; Arabidopsis thaliana TH2, TENA_E; Bacillus subtilis subsp. subtilis str. 168 tenA]: thiamine + H2O = 4-amino-5-hydroxymethyl-2-methylpyrimidine + 5-(2-hydroxyethyl)-4-methylthiazole
   note: natural substrates
   ids: KEGG R02133; MetaCyc THIAMINASE-RXN; BRENDA BR49840
- thiamine-triphosphatase (EC 3.6.1.28) [Homo sapiens THTPA; Mus musculus Thtpa]; no enzyme assigned: thiamine triphosphate + H2O = thiamine diphosphate + phosphate
   note: natural substrates
   ids: KEGG R00618; MetaCyc RXN0-7041,THIAMIN-TRIPHOSPHATASE-RXN; SABIO-RK 1008; BRENDA BR22768
- pyridoxal kinase (EC 2.7.1.35) [Homo sapiens PDXK; Mus musculus Pdxk; Saccharomyces cerevisiae S288C BUD16, BUD17; Escherichia coli K-12 pdxK, pdxY; Arabidopsis thaliana PK; Bacillus subtilis subsp. subtilis str. 168 pdxK]; hydroxymethylpyrimidine kinase (EC 2.7.1.49) [Saccharomyces cerevisiae S288C THI20, THI21; Escherichia coli K-12 thiD; Arabidopsis thaliana TH1; Bacillus subtilis subsp. subtilis str. 168 thiD]; phosphooxymethylpyrimidine kinase (EC 2.7.4.7) [Saccharomyces cerevisiae S288C THI20, THI21; Escherichia coli K-12 thiD; Bacillus subtilis subsp. subtilis str. 168 thiD]: ATP + 4-amino-5-hydroxymethyl-2-methylpyrimidine = ADP + 4-amino-2-methyl-5-(phosphooxymethyl)pyrimidine
   note: natural substrates
   ids: KEGG R03471; MetaCyc OHMETPYRKIN-RXN; SABIO-RK 3265; BRENDA BR47783
Gene names in square brackets are Swiss-Prot proteins with that EC number.